Pathway figure: Differential Inhibition of Anaplerotic Pyruvate Carboxylation and Glutaminolysis-Fueled Anabolism Underlies Distinct Toxicity of Selenium Agents in Human Lung Cancer
Paper: Differential Inhibition of Anaplerotic Pyruvate Carboxylation and Glutaminolysis-Fueled Anabolism Underlies Distinct Toxicity of Selenium Agents in Human Lung Cancer. Teresa W.-M. Fan, et al. Metabolites. 2023 Jul;13(7):774. PMC10383978, F3
Text mining of the figure suggests these Homo sapiens genes: ME1, PC, ME2

Caption: Distinct capacity of MSeA, selenite, and SeM in blocking glutaminolysis in A549 and H1299 cells. A549 or H1299 cells were treated with 5 µM MSeA, 6.25 µM selenite, or 500 µM SeM for 24 h with 13C5,15N2-Gln (n = 2) as tracer, as described in Methods. Polar metabolites were analyzed by GC-MS (A–G). Pathways shown track 12C (●), 14N (◆), 13C from glutaminolysis + PDH-initiated Krebs cycle (●), 13C from glutaminolysis + Krebs cycle + ME (●)/ME + PC (●) or glutaminolysis + reductive carboxylation (RedC, ●), and 15N (◆) from glutaminolysis/transamination; not all expected 13C and/or 15N labeled products are shown. The color bars (■, ■, ■, ■) denote the 13C isotopologues related to the labeled products in the pathway scheme. m1-6: 13C1-6 isotopologues; GLS: glutaminase; IDH: isocitrate dehydrogenase; ME: malic enzyme; ACL: ATP-citrate lyase; LDH, PDH, PC, AST: abbreviations as in and . See for statistical analysis.
